# Menisdaurilide
KEGG compound C17900

Properties:
* Formula: C8H8O3
* Exact mass: 152.0473
* Mol weight: 152.15

Cross-references:
* CAS: 67765-59-7
* PubChem: 96024133
* ChEBI: 81370
* KNApSAcK: C00042728
* J-GLOBAL: J786.546E
